Pathway figure: Aerobic glycolysis, the citric acid cycle, and key glycolytic shunts
Paper: Role of aerobic glycolysis in genetically engineered mouse models of cancer. Chi V Dang. BMC Biol. 2013;11:3-3. PMC3552779, F1
Text mining of the figure suggests these Homo sapiens genes: HK2, GPI, PFKM, F2, GAPDH, PGK1, PHGDH, ENO1, LDHA

Caption: Aerobic glycolysis, the citric acid cycle, and key glycolytic shunts. The diagram depicts glycolysis and ending with pyruvate and lactate. Intermediates are named and shown with space-filled models. The GLUT transporter and enzymes are shown with key rate-limiting steps highlighted in red. Reactions branching to the left are the pentose phosphate pathway, which produces ribose and NADPH; phosphofructokinase-fructose bisphosphatase (PFKFB), which produces fructose-2,6-bisphosphate, an allosteric activator of phosphofructokinase (PFKM); PFKM production of fructose-1,6-bisphosphate; and phophoglycerate dehydrogenase (PHGDH)-mediated production of serine. The last two allosterically activate pyruvate kinase M2 (PKM2). Pyruvate is shown converted to acetyl-CoA for further oxidation through the citric acid cycle depicted with intermediates forming in the mitochondrion. HK2, hexokinase 2; GPI, glucose-6-phosphate isomerase; ALDA, aldolase A; GAPDH, glyceraldehyde-3-phosphate dehydrogenase; PGK1, phosphoglycerate kinase 1; PGM, phosphoglycerate mutase; ENO1, enolase 1; LDHA, lactate dehydrogenase. Allosteric regulation is depicted by green dotted lines.
